Epithelial cytotoxicity leading to forestomach tumors (in mouse and rat)
Adverse outcome pathway 115, AOP-Wiki. Short name: Epithelial cytotoxicity- forestomach tumor

Abstract:
This putative adverse outcome pathway (AOP) outlines potential key events leading to a tumor outcome in standard carcinogenicity models. This information is based largely on modes of action described previously in cited literature sources and is intended as a resource template for AOP development and data organization. Presentation in this Wiki does not indicate EPA acceptance of a particular pathway for a given reference agent, only that the information has been proposed in some manner. In addition, this putative AOP relates to the model species indicated and does not directly address issues of human relevance.

Events in order:
1. Molecular initiating event: Increase, Cytotoxicity (epithelial cells) [cellular level]
2. Key event: Increase, Inflammation [cellular level]
3. Key event: Increase, Regenerative cell proliferation (forestomach epithelial cells) [cellular level]
4. Key event: Increase, Hyperplasia (forestomach epithelial cells) [cellular level]
5. Adverse outcome: Increase, Papillomas/carcinomas (squamous cells) [cellular level]

Causal links:
- Increase, Cytotoxicity (epithelial cells) leads to Increase, Inflammation (adjacent)
- Increase, Inflammation leads to Increase, Regenerative cell proliferation (forestomach epithelial cells) (adjacent)
- Increase, Regenerative cell proliferation (forestomach epithelial cells) leads to Increase, Hyperplasia (forestomach epithelial cells) (adjacent)
- Increase, Hyperplasia (forestomach epithelial cells) leads to Increase, Papillomas/carcinomas (squamous cells) (adjacent)

Taxa (evidence): Mus musculus, Rattus norvegicus
Sex: Male, Female

References:
Proctor, D. M., Gatto, N. M., Hong, S. J., & Allamneni, K. P. (2007). Mode-of-action framework for evaluating the relevance of rodent forestomach tumors in cancer risk assessment. Toxicol Sci, 98(2), 313-326. doi: 10.1093/toxsci/kfm075